Pathway: malonyl-CoA biosynthesis
Organism: Clostridium kluyveri (strain ATCC 8527 / DSM 555 / NBRC 12016 / NCIMB 10680 / K1)

Class: Lipid metabolism

Sub-pathway: malonyl-CoA from acetyl-CoA
Step 1 of 1: Acetyl-coenzyme A carboxylase carboxyl transferase subunit beta, gene accD (CKL_0111), UniProt A5N4F0, EC 2.1.3.15
  N(6)-carboxybiotinyl-L-lysyl-[protein] + acetyl-CoA = N(6)-biotinyl-L-lysyl-[protein] + malonyl-CoA [RHEA:54728]
  Cofactors: Zn(2+)
  Location: Cytoplasm
  Function: Component of the acetyl coenzyme A carboxylase (ACC) complex. Biotin carboxylase (BC) catalyzes the carboxylation of biotin on its carrier protein (BCCP) and then the CO(2) group is transferred by the transcarboxylase to acetyl-CoA to form malonyl-CoA.
  Evidence for the pathway: by sequence model
